MNXR199332: lipopolysaccharide core heptose(I) kinase

Reaction: an alpha-Hep-(1->3)-alpha-Hep-(1->5)-[alpha-Kdo-(2->4)]-alpha-Kdo-(2->6)-[lipid A] + ATP = an alpha-Hep-(1->3)-4-O-phospho-alpha-Hep-(1->5)-[alpha-Kdo-(2->4)]-alpha-Kdo-(2->6)-[lipid A] + H(+) + ADP
Mass and charge balanced.
Compounds:
- an alpha-Hep-(1->3)-alpha-Hep-(1->5)-[alpha-Kdo-(2->4)]-alpha-Kdo-(2->6)-[lipid A] (MNXM1562741; metacycM:CPD-24514), C42H64N2O35*6, charge -2, SMILES [*]N[C@H]1[C@H](OC[C@H]2O[C@H](O[*])[C@H](N[*])[C@@H](O[*])[C@@H]2O)O[C@H](CO[C@]2(C(=O)[O-])C[C@@H](O[C@]3(C(=O)[O-])C[C@@H](O)[C@@H](O)[C@@H]([C@H](O)CO)O3)[C@@H](O[C@H]3O[C@H]([C@@H](O)CO)[C@@H](O)[C@H](O[C@H]4O[C@H]([C@H](O)CO)[C@@H](O)[C@H](O)[C@@H]4O)[C@@H]3O)[C@@H]([C@H](O)CO)O2)[C@@H](O[*])[C@@H]1O[*]
- ATP (MNXM3; chebi:30616), C10H12N5O13P3, charge -4, SMILES NC1=NC=NC2=C1N=CN2[C@@H]1O[C@H](COP(=O)([O-])OP(=O)([O-])OP(=O)([O-])[O-])[C@@H](O)[C@H]1O
- an alpha-Hep-(1->3)-4-O-phospho-alpha-Hep-(1->5)-[alpha-Kdo-(2->4)]-alpha-Kdo-(2->6)-[lipid A] (MNXM1562742; metacycM:CPD-24515), C42H63N2O38P*6, charge -4, SMILES [*]N[C@H]1[C@H](OC[C@H]2O[C@H](O[*])[C@H](N[*])[C@@H](O[*])[C@@H]2O)O[C@H](CO[C@]2(C(=O)[O-])C[C@@H](O[C@]3(C(=O)[O-])C[C@@H](O)[C@@H](O)[C@@H]([C@H](O)CO)O3)[C@@H](O[C@H]3O[C@H]([C@@H](O)CO)[C@@H](OP(=O)([O-])[O-])[C@H](O[C@H]4O[C@H]([C@H](O)CO)[C@@H](O)[C@H](O)[C@@H]4O)[C@@H]3O)[C@@H]([C@H](O)CO)O2)[C@@H](O[*])[C@@H]1O[*]
- H(+) (MNXM1; mnx:PROTON), H, charge 1, SMILES [H+]
- ADP (MNXM40333; chebi:456216), C10H12N5O10P2, charge -3, SMILES NC1=NC=NC2=C1N=CN2[C@@H]1O[C@H](COP(=O)([O-])OP(=O)([O-])[O-])[C@@H](O)[C@H]1O
EC numbers: 2.7.1.235 (lipopolysaccharide core heptose(I) kinase)

The same reaction in each source database:
- MetaCyc RXN-22478: an alpha-Hep-(1->3)-alpha-Hep-(1->5)-[alpha-Kdo-(2->4)]-alpha-Kdo-(2->6)-[lipid A] + ATP => an alpha-Hep-(1->3)-4-O-phospho-alpha-Hep-(1->5)-[alpha-Kdo-(2->4)]-alpha-Kdo-(2->6)-[lipid A] + ADP + H+
